NADH + 1,3-Bisphospho-D-glyceric acid = NAD+ + D-Glyceraldehyde 3-phosphate + Orthophosphate ( Glycolysis and Gluconeogenesis )

Organism: Homo sapiens
Source: INOH (Pathway Commons 12) MI0025733

Steps:

(1) Oxidation/reduction
NAD+ + Orthophosphate + D-Glyceraldehyde 3-phosphate <=> NADH + 1,3-Bisphospho-D-glyceric acid
Location: cell
Catalysed by: GAPD (GAPDH) | GAPDS (GAPDHS)
Where:
  1,3-Bisphospho-D-glyceric acid = 3-phospho-D-glyceroyl dihydrogen phosphate
Follows, from another pathway: D-Fructose 1,6-bisphosphate = Dihydroxy-acetone phosphate + D-Glyceraldehyde 3-phosphate ( Glycolysis and Gluconeogenesis ); ATP + D-Glycerate 3-phosphate = ADP + 1,3-Bisphospho-D-glyceric acid ( Glycolysis and Gluconeogenesis )

Genes (2): GAPDH, GAPDHS